Organism: Pelobacter propionicus (strain DSM 2379 / NBRC 103807 / OttBd1)

Member: Bifunctional protein FolD, gene folD (Ppro_0480), UniProt A1AL91, EC 1.5.1.5, 3.5.4.9
  (6R)-5,10-methylene-5,6,7,8-tetrahydrofolate + NADP(+) = (6R)-5,10-methenyltetrahydrofolate + NADPH [RHEA:22812]
  (6R)-5,10-methenyltetrahydrofolate + H2O = (6R)-10-formyltetrahydrofolate + H(+) [RHEA:23700]
  Function: Catalyzes the oxidation of 5,10-methylenetetrahydrofolate to 5,10-methenyltetrahydrofolate and then the hydrolysis of 5,10-methenyltetrahydrofolate to 10-formyltetrahydrofolate.
  Evidence for the pathway: by sequence model
Member: Serine hydroxymethyltransferase, gene glyA (Ppro_1748), UniProt A1APU0, EC 2.1.2.1
  (6R)-5,10-methylene-5,6,7,8-tetrahydrofolate + glycine + H2O = (6S)-5,6,7,8-tetrahydrofolate + L-serine [RHEA:15481]
  Cofactors: pyridoxal 5'-phosphate
  Location: Cytoplasm
  Function: Catalyzes the reversible interconversion of serine and glycine with tetrahydrofolate (THF) serving as the one-carbon carrier. This reaction serves as the major source of one-carbon groups required for the biosynthesis of purines, thymidylate, methionine, and other important biomolecules. Also exhibits THF-independent aldolase activity toward beta-hydroxyamino acids, producing glycine and aldehydes, via a retro-aldol mechanism.
  Evidence for the pathway: by sequence model

Pathway: tetrahydrofolate interconversion (one-carbon metabolism) in Pelobacter propionicus (strain DSM 2379 / NBRC 103807 / OttBd1).
